Pathway figure: Pers expression regulates tumorigenesis
Paper: The role of circadian rhythm regulator PERs in oxidative stress, immunity, and cancer development. Baimei Zhao, et al. Cell Commun Signal. 2025;23(NA). PMC11740368, F5
Possible Homo sapiens genes, matched automatically to the figure's text: PER2, CLOCK, WEE1, CCNB1, BMI1, MTOR, PER3, CTNNB1, MDM2

Caption: Pers expression regulates tumorigenesis. Per1/2 expression affects cell cycle arrest in tumor cells by influencing the expression of cell cycle regulators. Pers are involved in the ATM-Chk1/Chk2 and p53 pathways in response to DNA damage to inhibit tumorigenesis. The expression level of Per1/2/3 regulates the expression of cell cycle proteins and related factors to control tumor cell proliferation, apoptosis, and migration. In some tumor cells, Pers is dependent on MDM2-p53 or PI3K/AKT/mTOR pathways to control cell growth. Per1/2/3 expression levels affect hormone levels, glycolytic function, and glutamine metabolism, leading to the involvement of PERs in tumor progression. In addition, Pers expression affects the production of inflammatory mediators with the involvement of immune cells such as NK cells and T cells, thereby affecting tumor progression. Cancer stem cells (CSCs) are generated in response to the epithelial mesenchymal transition-regulating transcription factor and the biological clock factor Per2. CSCs in response to high levels of Per2/3 suppress tumors through the Wnt/β-catenin signaling pathway. Created in https://BioRender.com
